EC 3.2.1.143: poly(ADP-ribose) glycohydrolase (BRENDA) (part 6 of 6)
Reaction: (ADP-ribose)n + H2O = (ADP-ribose)n-1 + ADP-ribose

Protein in Deinococcus radiodurans ATCC 13939 / Deinococcus radiodurans DSM 20539 / Deinococcus radiodurans JCM 16871 / Deinococcus radiodurans LMG 4051 / Deinococcus radiodurans NBRC 15346 / Deinococcus radiodurans NCIMB 9279 / Deinococcus radiodurans R1 / Deinococcus radiodurans VKM B-1422: DR_B0099 (Q9RZM4) [Cho 2019]
Natural substrates and products in Deinococcus radiodurans ATCC 13939 / Deinococcus radiodurans DSM 20539 / Deinococcus radiodurans JCM 16871 / Deinococcus radiodurans LMG 4051 / Deinococcus radiodurans NBRC 15346 / Deinococcus radiodurans NCIMB 9279 / Deinococcus radiodurans R1 / Deinococcus radiodurans VKM B-1422: poly(ADP-ribose) + H2O -> ? [Cho 2019]
Substrates and products in Deinococcus radiodurans ATCC 13939 / Deinococcus radiodurans DSM 20539 / Deinococcus radiodurans JCM 16871 / Deinococcus radiodurans LMG 4051 / Deinococcus radiodurans NBRC 15346 / Deinococcus radiodurans NCIMB 9279 / Deinococcus radiodurans R1 / Deinococcus radiodurans VKM B-1422: enzyme DrPARG possesses endoglycohydrolase activity toward poly-ADP-ribose (PAR). DrPARG acts in both exo- and endo-glycohydrolase modes [Cho 2019]; poly(ADP-ribose) + H2O -> ? (enzyme-substrate binding complex structure analysis, overview) [Cho 2019]

Protein in Arabidopsis thaliana Col-0: PARG1 (Q9SKB3) [Zhang 2015]
Natural substrates and products in Arabidopsis thaliana Col-0: poly(ADP-ribose) + H2O -> ? [Zhang 2015]
Substrates and products in Arabidopsis thaliana Col-0: poly(ADP-ribose) + H2O -> ? (PARylated PARP1 substrate) [Zhang 2015]

Variants in no enzymic activity: E756N/E757N [Patel 2005]

Variants in no enzymic activity, no structural effect of mutation: Bos taurus (E757N) [Patel 2005]

Variants in 61% of wild-type activity: Bos taurus (E774N) [Patel 2005]

Variants in 57% of wild-type activity: Bos taurus (E780N) [Patel 2005]

Variants in 100% of wild-type activity: Bos taurus (E788N) [Patel 2005]

Variants in unnamed organism: Bos taurus [Patel 2005]

Protein in Fusarium oxysporum f. sp. lycopersici 4287 / Fusarium oxysporum f. sp. lycopersici CBS 123668 / Fusarium oxysporum f. sp. lycopersici FGSC 9935 / Fusarium oxysporum f. sp. lycopersici NRRL 34936: A0A0D2XPQ9 [Araiza-Cervantes 2018]

References:
[Patel 2005] Patel, C.N.; Koh, D.W.; Jacobson, M.K.; Oliveira, M.A. Identification of three critical acidic residues of poly(ADP-ribose) glycohydrolase involved in catalysis: determining the PARG catalytic domain (2005), Biochem. J., 388, 493-500.
[Araiza-Cervantes 2018] Araiza-Cervantes, C.; Meza-Carmen, V.; Martinez-Cadena, G.; Roncero, M.; Reyna-Lopez, G.; Franco, B. Biochemical and genetic analysis of a unique poly(ADP-ribosyl) glycohydrolase (PARG) of the pathogenic fungus Fusarium oxysporum f. sp. lycopersici (2018), Antonie Van Leeuwenhoek, 111, 285-295 .
[Cho 2019] Cho, C.C.; Chien, C.Y.; Chiu, Y.C.; Lin, M.H.; Hsu, C.H. Structural and biochemical evidence supporting poly ADP-ribosylation in the bacterium Deinococcus radiodurans (2019), Nat. Commun., 10, 1491 .
[Zhang 2015] Zhang, H.; Gu, Z.; Wu, Q.; Yang, L.; Liu, C.; Ma, H.; Xia, Y.; Ge, X. Arabidopsis PARG1 is the key factor promoting cell survival among the enzymes regulating post-translational poly(ADP-ribosyl)ation (2015), Sci. Rep., 5, 15892 .